Reaction: Palmitoyl-CoA + 1-Hexadecanol <-> Coenzyme A + 1-Hexadecyl hexadecanoate (SABIO-RK)
MetaNetX Reaction: MNXR127176
Rhea Reaction: 38170 38167 38169 38168

Acinetobacter calcoaceticus: long-chain-alcohol O-fatty-acyltransferase (EC 2.3.1.75), atfA (Q8GGG1). Source: A novel bifunctional wax ester synthase/acyl-CoA:diacylglycerol acyltransferase mediates wax ester and triacylglycerol biosynthesis in Acinetobacter calcoaceticus ADP1 (PMID 12502715).
  - 1-Hexadecanol + Palmitoyl-CoA => 1-Hexadecyl hexadecanoate + Coenzyme A; rate law Michaelis-Menten; recombinant; pH 7.4, 35 °C; Vmax 3.547e-09 mol s^-1 g^-1, concentration(1-Hexadecanol) 0.00375 M, concentration(Palmitoyl-CoA) 0 to 1.5e-05 M, Km(Palmitoyl-CoA) 1.56e-05 M
Bos taurus: long-chain-alcohol O-fatty-acyltransferase (EC 2.3.1.75). Source: Acyl-CoA reductase and acyl-CoA: fatty alcohol acyl transferase in the microsomal preparation from the bovine meibomian gland (PMID 3459788).
  - Palmitoyl-CoA + 1-Hexadecanol => Coenzyme A + 1-Hexadecyl hexadecanoate; tissue meibomian gland; pH 7, 30 °C; concentration(Palmitoyl-CoA) 0.0001 M, Km(1-Hexadecanol) 0.000125 M, concentration(1-Hexadecanol) 0 to 0.0002 M, concentration(unknown compound) 0.2 mg/ml